Transport, Outer Membrane

Organism: Mycoplasma genitalium G37
Source: MgenCyc 16.0

Identifier: TRANS_OUTER
Pathway class: Pathway
